MNXR131400: reaction in the MetaNetX namespace

Reaction: Hypoxanthosine monophosphate (MNXM167971) + tryptamine (MNXM806) = Tryptamine 5'-hypoxanthosine phosphoramidate (MNXM169350) + H2O (WATER)
Not balanced or not checked.
Compounds:
- Hypoxanthosine monophosphate (MNXM167971; sabiorkM:27799)
- tryptamine (MNXM806; chebi:57887), C10H13N2, charge 1, SMILES [NH3+]CCC1=CNC2=CC=CC=C12
- Tryptamine 5'-hypoxanthosine phosphoramidate (MNXM169350; sabiorkM:27800)
- H2O (WATER; mnx:WATER), H2O, charge 0, SMILES [H]O[H]
EC numbers: 3

The same reaction in each source database:
- SABIO-RK 12596: H2O + Tryptamine 5'-hypoxanthosine phosphoramidate = Tryptamine + Hypoxanthosine monophosphate
